nup43 (ZFIN:ZDB-GENE-040426-2533)
GO-CAM causal activity model. Organism: Danio rerio.

Annotated activities:
- nup43 acts causally upstream of or within heart development [PMID 28611029]
- nup43 has no recorded molecular function [GO_REF:0000015]